Biosynthesis of streptomycin in Streptomyces griseus subsp. griseus

Organism: Streptomyces griseus subsp. griseus (NCBI taxon 67263)
Biosynthetic class: saccharide
Locus: AJ862840.1
Annotation: completeness unknown, quality questionable, entry retired (Duplicate of BGC0000724).

Compounds
- streptomycin: C21H39N7O12, 581.2657 Da; SMILES C[C@H]1[C@@]([C@H]([C@@H](O1)O[C@@H]2[C@H]([C@@H]([C@H]([C@@H]([C@H]2O)O)N=C(N)N)O)N=C(N)N)O[C@H]3[C@H]([C@@H]([C@H]([C@@H](O3)CO)O)O)NC)(C=O)O; database ids pubchem:19649

See also: BGC0000724